Regulon: T-box(His) regulon
Species: Lactobacillus casei ATCC 334
Database: RegPrecise 3
Biological process: Amino acid metabolism
Effector: His-tRNA
Regulator family: RF00230
Regulog: T-box(His) - Lactobacillaceae
Regulator type: RNA regulatory element
Size: 10 genes in 1 operons
Method: comparative genomics reconstruction; positions are relative to the first gene's start codon

Regulated operons:
Operon hisZ-hisG-hisD-hisB-hisH-hisA-hisF-hisI-hisE-hisC
  Element: ACATGAAGTTGTGAT... at -382 (score 113.8)
  hisZ (LSEI_1435): ATP phosphoribosyltransferase regulatory subunit (EC 2.4.2.17)
  hisG (LSEI_1434): ATP phosphoribosyltransferase catalytic subunit (EC 2.4.2.17)
  hisD (LSEI_1433): Histidinol dehydrogenase (EC 1.1.1.23)
  hisB (LSEI_1432): Imidazoleglycerol-phosphate dehydratase (EC 4.2.1.19)
  hisH (LSEI_1431): Imidazole glycerol phosphate synthase amidotransferase subunit (EC 2.4.2.-)
  hisA (LSEI_1430): Phosphoribosylformimino-5-aminoimidazole carboxamide ribotide isomerase (EC 5.3.1.16)
  hisF (LSEI_1429): Imidazole glycerol phosphate synthase cyclase subunit (EC 4.1.3.-)
  hisI (LSEI_1428): Phosphoribosyl-AMP cyclohydrolase (EC 3.5.4.19)
  hisE (LSEI_1427): Phosphoribosyl-ATP pyrophosphatase (EC 3.6.1.31)
  hisC (LSEI_1426): Histidinol-phosphate aminotransferase (EC 2.6.1.9) @ Biosynthetic Aromatic amino acid aminotransferase beta (EC 2.6.1.57)
